# exportin-2 (importin alpha re-exporter)
KEGG ortholog K18423
Symbol: CSE1, CAS, XPO2

## Pathways
  Nucleocytoplasmic transport (map03013)
  Salmonella infection (map05132)

## Functional classification
  KEGG Orthology (KO) > Brite Hierarchies > Protein families: genetic information processing > Chromosome and associated proteins
  Chromosome and associated proteins > Eukaryotic type > Centrosome formation proteins > Spindle formation proteins

## Genes in model organisms
  Homo sapiens (human): CSE1L
  Mus musculus (house mouse): Cse1l
  Drosophila melanogaster (fruit fly): Cse1
  Caenorhabditis elegans (nematode): xpo-2
  Saccharomyces cerevisiae (budding yeast): CSE1
  Arabidopsis thaliana (thale cress): AT2G46520
  Rattus norvegicus (rat): Cse1l
  Danio rerio (zebrafish): cse1l
  Schizosaccharomyces pombe (fission yeast): kap109
  Oryza sativa japonica (Japanese rice): 4327779

## Cross-references
  COG: COG5657
  GO: 0008262

## References
  Alnabulsi A et al. Cellular apoptosis susceptibility (chromosome segregation 1-like, CSE1L) gene is a key regulator of apoptosis, migration and invasion in colorectal cancer. J Pathol 228:471-81 (2012) doi:10.1002/path.4031
  Brinkmann U. CAS, the human homologue of the yeast chromosome-segregation gene CSE1, in proliferation, apoptosis, and cancer. Am J Hum Genet 62:509-13 (1998) PMID:9497270
  Kutay U et al. Export of importin alpha from the nucleus is mediated by a specific nuclear transport factor. Cell 90:1061-71 (1997) PMID:9323134
